pentose phosphate pathway (non-oxidative branch) II

Organisms with evidence: Escherichia coli str. K-12 substr. MG1655, Synechocystis sp. PCC 6803, Mycoplasmoides pneumoniae M129, Escherichia coli B
Source: MetaCyc
The source copy stores no step order; order and directions below are inferred from shared metabolites.

Steps:
1. D-ribose 5-phosphate <=> D-ribulose 5-phosphate (EC 5.3.1.6; RIB5PISOM-RXN)
   enzyme: ribose-5-phosphate isomerase A [Escherichia coli], encoded by rpiA (b2914); inhibited by aldehydo-D-arabinose 5-phosphate, AMP; located in cytosol
   enzyme: ribose 5-phosphate isomerase, gene not recorded
   enzyme: ribose-5-phosphate isomerase [Escherichia coli], encoded by rpiB (b4090); inhibited by iodoacetate; located in cytosol
   enzyme: ribose 5-phosphate isomerase [Synechocystis sp. PCC 6803], encoded by rpiA
2. D-ribulose 5-phosphate <=> D-xylulose 5-phosphate (EC 5.1.3.1; RIBULP3EPIM-RXN)
   enzyme: ribulose-phosphate 3-epimerase [Mycoplasma pneumoniae], encoded by rpe (MPN_251)
   enzyme: ribulose phosphate 3-epimerase, gene not recorded
   enzyme: pentose-5-phosphate 3-epimerase, gene not recorded
   enzyme: ribulose-phosphate 3-epimerase [Escherichia coli], encoded by rpe (b3386); cofactors: Fe2+; located in cytosol
   enzyme: pentose-5-phosphate 3-epimerase [Synechocystis sp. PCC 6803], encoded by rpe
   enzyme: pentose-5-phosphate 3-epimerase [Escherichia coli], encoded by rpe
3. D-ribose 5-phosphate + D-xylulose 5-phosphate <=> D-sedoheptulose 7-phosphate + D-glyceraldehyde 3-phosphate (EC 2.2.1.1; 1TRANSKETO-RXN)
   enzyme: sedoheptulose-7-phosphate:D-glyceraldehyde-3-phosphate glycoaldehyde transferase, gene not recorded (protein transketolase)
   enzyme: transketolase [Escherichia coli], encoded by tktB (b2465); located in cytosol
   enzyme: transketolase [Escherichia coli], encoded by tktA (b2935); cofactors: thiamine diphosphate, Mn2+, Mg2+; inhibited by aldehydo-D-arabinose 5-phosphate (competitive), 2'-methoxythiamine pyrophosphate; located in cytosol
   enzyme: sedoheptulose-7-phosphate:D-glyceraldehyde-3-phosphate glycoaldehyde transferase [Synechocystis sp. PCC 6803], encoded by tktA
4. D-sedoheptulose 7-phosphate + diphosphate <=> D-sedoheptulose 1,7-bisphosphate + phosphate + H+ (EC 2.7.1.90; RXN-21730)
   enzyme: diphosphate-D-sedoheptulose-7-phosphate 1-phosphotransferase, gene not recorded
5. D-sedoheptulose 1,7-bisphosphate <=> glycerone phosphate + D-erythrose 4-phosphate (EC 4.1.2.13; SEDOBISALDOL-RXN)
   enzyme: sedoheptulose-1,7-bisphosphate aldolase, gene not recorded
   enzyme: sedoheptulose-1,7-bisphosphate aldolase, gene not recorded; cofactors: Zn2+
   enzyme: sedoheptulose bisphosphate aldolase [Escherichia coli], encoded by fbaA (b2925); located in cell wall (sensu Gram-negative Bacteria), inner membrane (sensu Gram-negative Bacteria), cytosol
   enzyme: sedoheptulose-1,7-bisphosphate aldolase [Synechocystis sp. PCC 6803], encoded by fbaA (sll0018), fbaB (slr0943)
6. D-erythrose 4-phosphate + D-xylulose 5-phosphate <=> β-D-fructofuranose 6-phosphate + D-glyceraldehyde 3-phosphate (EC 2.2.1.1; 2TRANSKETO-RXN)
   enzyme: D-fructose 6-phosphate:D-glyceraldehyde-3-phosphate glycolaldehydetransferase, gene not recorded (protein transketolase)
   enzyme: transketolase [Escherichia coli], encoded by tktA (b2935); cofactors: thiamine diphosphate, Mn2+; inhibited by superoxide (irreversible); located in cytosol
   enzyme: transketolase [Mycoplasma pneumoniae], encoded by tktA (MPN_082); cofactors: thiamine diphosphate
   enzyme: transketolase [Escherichia coli], encoded by tktB (b2465); located in cytosol
   enzyme: D-fructose 6-phosphate:D-glyceraldehyde-3-phosphate glycolaldehydetransferase [Synechocystis sp. PCC 6803], encoded by tktA
   follows step 2

Genes (7): rpiA, rpiB, rpe, tktB, tktA, fbaA, fbaB

Identifier: PWY-8178
Pathway class: Pentose Phosphate Pathways
Expected taxonomic range: Entamoeba; Bacteria
Key reactions: diphosphate-D-sedoheptulose-7-phosphate 1-phosphotransferase
